MNXR206883: reaction in the MetaNetX namespace

Reaction: H(+) (MNXM1) [side 1] + ADP (MNXM40333) [side 1] + SN-38 O-beta-D-glucuronide (MNXM7773) [side 1] + phosphate (MNXM9) [side 1] = ATP (MNXM3) [side 1] + SN-38 O-beta-D-glucuronide (MNXM7773) [side 2] + H2O (WATER) [side 1]
Mass and charge balanced. Transport between compartments.

The same reaction in each source database:
- VMH SN38Gabc: Water [cytosol] + ATP [cytosol] + SN38 glucuronide [extracellular] => h [cytosol] + ADP [cytosol] + hydrogenphosphate [cytosol] + SN38 glucuronide [cytosol]
